Caption: BER pathway imbalance can be therapeutically exploited to benefit MMR-deficient colorectal cancer patients. MMR-deficient sporadic CRC patients derive little benefit from chemotherapy, Modulation of early BER steps (i.e. MPG overexpression) results in enhanced sensitivity to DNA damage and energy metabolism disruption, representing therefore an attractive therapeutic target for this subset of CRC patients.
Paper: Base excision repair imbalance in colorectal cancer has prognostic value and modulates response to chemotherapy. Natalia M. Leguisamo, et al. Oncotarget. 2017 Aug 15;8(33):54199-54214. PMC5589573, F6
Pathway figure: Base excision repair imbalance in colorectal cancer has prognostic value and modulates response to chemotherapy
